# Mitogen-activated protein kinase kinase kinase 2 (gene MAP3K2, UniProt Q9Y2U5, HMDBP08750, locus 2q14.3); also called MAPK/ERK kinase kinase 2, MEK kinase 2, MEKK 2

Organism: Homo sapiens
EC: 2.7.11.25
Location: Nucleus; Cytoplasm
General function: Involved in protein serine/threonine kinase activity
Specific function: Component of a protein kinase signal transduction cascade. Regulates the JNK and ERK5 pathways by phosphorylating and activating MAP2K5 and MAP2K7. Plays a role in caveolae kiss-and-run dynamics
Domains: Pkinase (PF00069), PB1 (PF00564)

## Associated metabolites
Magnesium; Adenosine triphosphate; ADP

## Gene Ontology
Function: protein serine/threonine kinase activity; protein kinase activity; atp binding; adenyl ribonucleotide binding; purine nucleoside binding; nucleoside binding; kinase activity; transferase activity, transferring phosphorus-containing groups; transferase activity; adenyl nucleotide binding; binding; catalytic activity
Process: protein amino acid phosphorylation; phosphorylation; phosphate metabolic process; phosphorus metabolic process; cellular metabolic process; metabolic process

## References
PMID 14702039, PMID 15815621, PMID 15489334, PMID 18669648, PMID 19690332, PMID 18691976, PMID 19369195, PMID 18088087, PMID 18220336, PMID 17344846, PMID 17906693, PMID 17192257, PMID 10713157, PMID 15075238, PMID 16001074